Peptidoglycan biosynthesis in Mycobacterium sp. (strain KMS)

Class: Cell wall biogenesis

Member: D-alanine--D-alanine ligase, gene ddl (Mkms_1975), UniProt A1UEB6, EC 6.3.2.4
  2 D-alanine + ATP = D-alanyl-D-alanine + ADP + phosphate + H(+) [RHEA:11224]
  Cofactors: Mg(2+), Mn(2+)
  Location: Cytoplasm
  Function: Cell wall formation.
  Evidence for the pathway: by sequence model
Member: Phospho-N-acetylmuramoyl-pentapeptide-transferase, gene mraY (Mkms_3321), UniProt A1UI57, EC 2.7.8.13
  UDP-N-acetyl-alpha-D-muramoyl-L-alanyl-gamma-D-glutamyl-meso-2,6-diaminopimeloyl-D-alanyl-D-alanine + di-trans,octa-cis-undecaprenyl phosphate = di-trans,octa-cis-undecaprenyl diphospho-N-acetyl-alpha-D-muramoyl-L-alanyl-D-glutamyl-meso-2,6-diaminopimeloyl-D-alanyl-D-alanine + UMP [RHEA:28386]
  Cofactors: Mg(2+)
  Location: Cell membrane; Multi-pass membrane protein
  Function: Catalyzes the initial step of the lipid cycle reactions in the biosynthesis of the cell wall peptidoglycan: transfers peptidoglycan precursor phospho-MurNAc-pentapeptide from UDP-MurNAc-pentapeptide onto the lipid carrier undecaprenyl phosphate, yielding undecaprenyl-pyrophosphoryl-MurNAc-pentapeptide, known as lipid I.
  Evidence for the pathway: by sequence model
Member: UDP-N-acetylenolpyruvoylglucosamine reductase, gene murB (Mkms_0666), UniProt A1UAM4, EC 1.3.1.98
  UDP-N-acetyl-alpha-D-muramate + NADP(+) = UDP-N-acetyl-3-O-(1-carboxyvinyl)-alpha-D-glucosamine + NADPH + H(+) [RHEA:12248]
  Cofactors: FAD
  Location: Cytoplasm
  Function: Cell wall formation.
  Evidence for the pathway: by sequence model
Member: UDP-N-acetylmuramate--L-alanine ligase, gene murC (Mkms_3317), UniProt A1UI53, EC 6.3.2.8
  UDP-N-acetyl-alpha-D-muramate + L-alanine + ATP = UDP-N-acetyl-alpha-D-muramoyl-L-alanine + ADP + phosphate + H(+) [RHEA:23372]
  Location: Cytoplasm
  Evidence for the pathway: by sequence model
Member: UDP-N-acetylglucosamine--N-acetylmuramyl-(pentapeptide) pyrophosphoryl-undecaprenol N-acetylglucosamine transferase, gene murG (Mkms_3318), UniProt A1UI54, EC 2.4.1.227
  di-trans,octa-cis-undecaprenyl diphospho-N-acetyl-alpha-D-muramoyl-L-alanyl-D-glutamyl-meso-2,6-diaminopimeloyl-D-alanyl-D-alanine + UDP-N-acetyl-alpha-D-glucosamine = di-trans,octa-cis-undecaprenyl diphospho-[N-acetyl-alpha-D-glucosaminyl-(1->4)]-N-acetyl-alpha-D-muramoyl-L-alanyl-D-glutamyl-meso-2,6-diaminopimeloyl-D-alanyl-D-alanine + UDP + H(+) [RHEA:31227]
  Location: Cell membrane; Peripheral membrane protein; Cytoplasmic side
  Evidence for the pathway: by sequence model
